Organism: Homo sapiens
Cofactors: Heme
EC: 5.3.99.4

## Reactions catalysed
Prostaglandin H2 => Prostaglandin I2

## Function
Catalyzes the isomerization of prostaglandin H2 to prostacyclin (= prostaglandin I2).

Enzyme or complex: Prostacyclin synthase (PTGIS, UniProt Q16647)